Pathway: phosphatidylethanolamine biosynthesis
Organism: Anaeromyxobacter dehalogenans (strain ATCC BAA-258 / DSM 21875 / 2CP-1)

Class: Phospholipid metabolism

Sub-pathway: phosphatidylethanolamine from CDP-diacylglycerol
Step 2 of 2: Phosphatidylserine decarboxylase proenzyme, gene psd (A2cp1_2446), UniProt B8JBF7, EC 4.1.1.65
  a 1,2-diacyl-sn-glycero-3-phospho-L-serine + H(+) = a 1,2-diacyl-sn-glycero-3-phosphoethanolamine + CO2 [RHEA:20828]
  Cofactors: pyruvate
  Location: Cell membrane; Peripheral membrane protein
  Evidence for the pathway: by sequence model
